References for The Dystrophin (Dystrophin) Family (TC 8.A.66)

Dhitavat, J., C. Cobbold, N. Leslie, S. Burge, and A. Hovnanian. (2003). Impaired trafficking of the desmoplakins in cultured Darier''s disease keratinocytes. J Invest Dermatol 121: 1349-1355.
Gravante, B., A. Barbuti, R. Milanesi, I. Zappi, C. Viscomi, and D. DiFrancesco. (2004). Interaction of the pacemaker channel HCN1 with filamin A. J. Biol. Chem. 279: 43847-43853.
Kakinuma, T., H. Ichikawa, Y. Tsukada, T. Nakamura, and B.H. Toh. (2004). Interaction between p230 and MACF1 is associated with transport of a glycosyl phosphatidyl inositol-anchored protein from the Golgi to the cell periphery. Exp Cell Res 298: 388-398.
Leyva-Leyva, M., A. Sandoval, R. Felix, and R. González-Ramírez. (2018). Biochemical and Functional Interplay Between Ion Channels and the Components of the Dystrophin-Associated Glycoprotein Complex. J. Membr. Biol. [Epub: Ahead of Print]
Li, Q., N. Montalbetti, P.Y. Shen, X.Q. Dai, C.I. Cheeseman, E. Karpinski, G. Wu, H.F. Cantiello, and X.Z. Chen. (2005). Alpha-actinin associates with polycystin-2 and regulates its channel activity. Hum Mol Genet 14: 1587-1603.
Lopez-Escamez, J.A., A. Batuecas-Caletrio, and A. Bisdorff. (2018). Towards personalized medicine in Ménière''s disease. F1000Res 7:.
Modarres, H.P. and M.R. Mofradt. (2014). Filamin: a structural and functional biomolecule with important roles in cell biology, signaling and mechanics. Mol. Cell Biomech 11: 39-65.
Nakamura, F., T.P. Stossel, and J.H. Hartwig. (2011). The filamins: organizers of cell structure and function. Cell Adh Migr 5: 160-169.
Smalley, J.L., N. Cho, S.F.J. Ng, C. Choi, A.H.S. Lemons, S. Chaudry, C.E. Bope, J.S. Dengler, C. Zhang, M.N. Rasband, P.A. Davies, and S.J. Moss. (2023). Spectrin-beta 2 facilitates the selective accumulation of GABA receptors at somatodendritic synapses. Commun Biol 6: 11.
Zhan, H., R. Stanciauskas, C. Stigloher, K.K. Dizon, M. Jospin, J.L. Bessereau, and F. Pinaud. (2014). In vivo single-molecule imaging identifies altered dynamics of calcium channels in dystrophin-mutant C. elegans. Nat Commun 5: 4974.
Zhang, Z., H.A. Ledford, S. Park, W. Wang, S. Rafizadeh, H.J. Kim, W. Xu, L. Lu, V.C. Lau, A.A. Knowlton, X.D. Zhang, E.N. Yamoah, and N. Chiamvimonvat. (2016). Distinct subcellular mechanisms for the enhancement of the surface membrane expression of SK2 channel by its interacting proteins, α-actinin2 and filamin A. J. Physiol. [Epub: Ahead of Print]